Pathway: selenocysteinyl-tRNA(Sec) biosynthesis
Organism: Vibrio cholerae serotype O1 (strain ATCC 39541 / Classical Ogawa 395 / O395)

Class: Aminoacyl-tRNA biosynthesis

Sub-pathway: L-seryl-tRNA(Sec) from L-serine and tRNA(Sec)
Step 1 of 1: Serine--tRNA ligase, gene serS (VC0395_A0628), UniProt A5F2H1, EC 6.1.1.11
  tRNA(Ser) + L-serine + ATP = L-seryl-tRNA(Ser) + AMP + diphosphate + H(+) [RHEA:12292]
  tRNA(Sec) + L-serine + ATP = L-seryl-tRNA(Sec) + AMP + diphosphate + H(+) [RHEA:42580]
  Location: Cytoplasm
  Evidence for the pathway: by sequence model
